FGF18‐induced ER‐phagy in chondrocytes
Selective autophagy bears bone. Milana Fraiberg, et al. EMBO J. 2020 Sep 1;39(17):e105965. PMC7459397, F1

FGF18 signaling or prolonged starvation conditions induce JNK‐dependent degradation of IRS, leading to inhibition of the Akt‐mTORC1 pathway, followed by TFEB/TFE nuclear translocation, and Fam134b activation. The Fam134b promotes ER fragment sequestration into autophagosomes and their consequent lysosomal degradation.

Text mining of the figure suggests these Homo sapiens genes: FGF18, FGFR3, FGFR4, IRS1, TFEB
